Pathway figure: The metabolic pathway for the breakdown of 5-FU.,
Paper: Improved Chemical Syntheses of 5,6-Dihydro-5-fluorouracil. Andrew L. LaFrate, et al. J Org Chem. ;72(22):8573-8576. PMC2562335, F1
